protein disulfide-isomerase
KEGG ortholog K22519
Symbol: PTAC5
EC: 5.3.4.1

## Functional classification
* KEGG Orthology (KO) > Brite Hierarchies > Protein families: genetic information processing > Chaperones and folding catalysts
* Enzymes > 5. Isomerases > 5.3  Intramolecular oxidoreductases > 5.3.4  Transposing S-S bonds > 5.3.4.1  protein disulfide-isomerase
* Chaperones and folding catalysts > Protein folding catalysts > Protein disulfide isomerase

## Genes in model organisms
* Arabidopsis thaliana (thale cress): PTAC5
* Oryza sativa japonica (Japanese rice): 4336393

## Cross-references
* GO: 0003756

## References
* Zhong L et al. Chloroplast small heat shock protein HSP21 interacts with plastid nucleoid protein pTAC5 and is essential for chloroplast development in Arabidopsis under heat stress. Plant Cell 25:2925-43 (2013) doi:10.1105/tpc.113.111229
